alkylating agents
Signalling relations curated in SPIKE. Organism: Homo sapiens.

- Downstream: alkylating agents activates (+) the regulation of OGG1 by NF-Y, acting on NFYA [Lee 2004, PMID 14688259]
- Downstream: alkylating agents activates (+) Damaged DNA bases by mrna stability [McCullough 1999, PMID 10872450]